EC 2.7.9.2: pyruvate, water dikinase

Reaction catalysed:
- pyruvate + ATP + H2O = phosphoenolpyruvate + AMP + phosphate + 2 H(+)
Other names: phosphoenolpyruvate synthase; pyruvate,water dikinase
Class: Transferases (EC 2.-.-.-) > Transferring phosphorus-containing groups (EC 2.7.-.-) > Phosphotransferases with paired acceptors (EC 2.7.9.-)
Rhea reactions: pyruvate + ATP + H2O = phosphoenolpyruvate + AMP + phosphate + 2 H(+) (RHEA:11364)
Cofactors recorded on its proteins: Mg(2+) (17)
Pathways recorded on its proteins:
- Carbohydrate biosynthesis; gluconeogenesis (17)

Swiss-Prot proteins (17 in 17 organisms):
- Aeropyrum pernix (strain ATCC 700893 / DSM 11879 / JCM 9820 / NBRC 100138 / K1): ppsA (Q9YEC5)
- Aquifex aeolicus (strain VF5): ppsA (O67899)
- Archaeoglobus fulgidus (strain ATCC 49558 / DSM 4304 / JCM 9628 / NBRC 100126 / VC-16): ppsA (O29548)
- Deinococcus radiodurans (strain ATCC 13939 / DSM 20539 / JCM 16871 / CCUG 27074 / LMG 4051 / NBRC 15346 / NCIMB 9279 / VKM B-1422 / R1): ppsA (O83026)
- Enterobacter agglomerans (Erwinia herbicola) (Pantoea agglomerans): ppsA (O54457)
- Escherichia coli (strain K12): ppsA (P23538)
- Helicobacter pylori (strain ATCC 700392 / 26695) (Campylobacter pylori): ppsA (P56070)
- Helicobacter pylori (strain J99 / ATCC 700824) (Campylobacter pylori J99): ppsA (Q9ZMV4)
- Methanocaldococcus jannaschii (strain ATCC 43067 / DSM 2661 / JAL-1 / JCM 10045 / NBRC 100440) (Methanococcus jannaschii): ppsA (Q57962)
- Methanothermobacter thermautotrophicus (strain ATCC 29096 / DSM 1053 / JCM 10044 / NBRC 100330 / Delta H) (Methanobacterium thermoautotrophicum): ppsA (O27190)
- Neisseria meningitidis serogroup B (strain ATCC BAA-335 / MC58): ppsA (Q9K0I2)
- Pseudomonas aeruginosa (strain UCBPP-PA14): ppsA (Q02KR1)
- Pyrococcus abyssi (strain GE5 / Orsay): ppsA (Q9V2H7)
- Pyrococcus furiosus (strain ATCC 43587 / DSM 3638 / JCM 8422 / Vc1): ppsA (P42850)
- Pyrococcus horikoshii (strain ATCC 700860 / DSM 12428 / JCM 9974 / NBRC 100139 / OT-3): ppsA (O57830)
- Staphylothermus marinus (strain ATCC 43588 / DSM 3639 / JCM 9404 / F1): ppsA (P46893)
- Synechocystis sp. (strain ATCC 27184 / PCC 6803 / Kazusa): ppsA (Q55905)
